Gkap1 (MGI:MGI:1891694)
GO-CAM causal activity model. Organism: Mus musculus.

Annotated activities:
- Gkap1 acts causally upstream of or within receptor guanylyl cyclase signaling pathway [PMID 10671526]
- Gkap1 has protein binding; input Prkg1 [PMID 10671526]
Other statements:
- Gkap1 (located in Golgi apparatus) [PMID 10671526]